GPR160
Organism: Homo sapiens
Protein name: Probable G protein-coupled receptor 160

Ligands in cell-cell communication lists:
TAFA1 (Chemokine-like protein TAFA-1): listed by ConnectomeDB2025; inferred from the human pair; PMID 29799787